GMP biosynthesis in Chlorobium limicola (strain DSM 245 / NBRC 103803 / 6330)

Class: Purine metabolism

Sub-pathway: GMP from XMP (L-Gln route)
Step 1 of 1: GMP synthase [glutamine-hydrolyzing], gene guaA (Clim_0241), UniProt B3EEV3, EC 6.3.5.2
  XMP + L-glutamine + ATP + H2O = GMP + L-glutamate + AMP + diphosphate + 2 H(+) [RHEA:11680]
  Evidence for the pathway: by sequence model
